Drug: Vandortuzumab vedotin (USAN/INN)
KEGG drug D11002

Properties:
- Type: Antibody-drug conjugate

Efficacy:
- Antineoplastic

Comment:
- See Vedotin

Cross-references:
- CAS: 1471985-92-8
- PubChem: 350078340
